Possible Homo sapiens genes, matched automatically to the figure's text: PIK3CB, PDK1, IRS2, IRS1, AKT1, IGF1, PIK3CA, PIK3CD, PIK3CG, PIK3R3, PIK3R4, PIK3R5, PIK3R6, PIK3R1, PIK3R2, PDPK1, AKT2, AKT3

Caption: Simplified scheme of the PI3K/Akt signaling pathway. Insulin or insulin-like growth factor-1 (IGF) binds and activates receptor tyrosine kinases (RTK; i.e., insulin receptor). In turn they activate an intracellular signal transduction cascade consisting of several enzymes: Insulin receptor substrate-1/2 (IRS-1/2), phosphoinositide-3-kinase (PI3K), phosphoinositide-dependent kinase 1 (PDK1) and Akt/PKB.
Paper: Screening of Inhibitory Effects of Polyphenols on Akt-Phosphorylation in Endothelial Cells and Determination of Structure-Activity Features. Stoyan Dirimanov, et al. Biomolecules. 2019 Jun;9(6):219. PMC6627700, F2
Pathway figure: Simplified scheme of the PI3K/Akt signaling pathway
